MNXR200619: reaction in the MetaNetX namespace

Reaction: UDP + [alpha-D-Glu-(1->6)]2-alpha-D,D-Hep-(1->3)-beta-L-Fuc-(1->3)-alpha-D-GlcNAc-diphospho-ditrans,octacis-undecaprenol + H(+) = UDP-alpha-D-glucose + alpha-D-Glu-(1->6)-alpha-D,D-Hep-(1->3)-beta-L-Fuc-(1->3)-alpha-D-GlcNAc-diphospho-ditrans,octacis-undecaprenol
Mass and charge balanced.
EC numbers: 2.4.1

The same reaction in each source database:
- MetaCyc RXN2DNV-19: UDP-alpha-D-glucose + alpha-D-Glu-(1->6)-alpha-D,D-Hep-(1->3)-beta-L-Fuc-(1->3)-alpha-D-GlcNAc-diphospho-ditrans,octacis-undecaprenol => [alpha-D-Glu-(1->6)]2-alpha-D,D-Hep-(1->3)-beta-L-Fuc-(1->3)-alpha-D-GlcNAc-diphospho-ditrans,octacis-undecaprenol + UDP + H+
